1-(5-Isoquinolinesulfonyl)-2-Methylpiperazine
Rattus norvegicus, Comparative Toxicogenomics Database, MeSH D019307

1-(5-Isoquinolinesulfonyl)-2-Methylpiperazine results in decreased activity of protein:
- Alpl (PMID 11171635)

1-(5-Isoquinolinesulfonyl)-2-Methylpiperazine results in decreased expression of mRNA:
- Atp1b1 (PMID 11204457)

1-(5-Isoquinolinesulfonyl)-2-Methylpiperazine results in increased expression of protein:
- Ep300 (PMID 15767673)

Interactions in context:
- 1-(5-Isoquinolinesulfonyl)-2-Methylpiperazine inhibits the reaction [tert-Butylhydroperoxide affects the localization of ABCB11 protein] (PMID 16452108)
- 1-(5-Isoquinolinesulfonyl)-2-Methylpiperazine inhibits the reaction [AGT protein results in increased expression of ADRA1A mRNA] (PMID 7900855)
- 1-(5-Isoquinolinesulfonyl)-2-Methylpiperazine inhibits the reaction [AGT protein results in increased expression of ADRA1D mRNA] (PMID 7900855)
- 1-(5-Isoquinolinesulfonyl)-2-Methylpiperazine inhibits the reaction [TNF protein results in increased expression of AQP4 mRNA] (PMID 22298391)
- 1-(5-Isoquinolinesulfonyl)-2-Methylpiperazine inhibits the reaction [Ouabain results in increased expression of ATP1B1 mRNA] (PMID 11204457)
- 1-(5-Isoquinolinesulfonyl)-2-Methylpiperazine inhibits the reaction [3,4,5,3',4'-pentachlorobiphenyl results in increased expression of CYP1A1 protein] (PMID 16081525)
- 1-(5-Isoquinolinesulfonyl)-2-Methylpiperazine inhibits the reaction [benz(a)anthracene results in increased expression of CYP1A1 mRNA] (PMID 9013560)
- [1-(5-Isoquinolinesulfonyl)-2-Methylpiperazine co-treated with Doxorubicin] results in increased expression of EP300 protein (PMID 15767673)
- 1-(5-Isoquinolinesulfonyl)-2-Methylpiperazine inhibits the reaction [Dinoprost affects the localization of FGF2 protein] (PMID 15654655)
- 1-(5-Isoquinolinesulfonyl)-2-Methylpiperazine inhibits the reaction [Dinoprost affects the localization of FGFR2 protein] (PMID 15654655)
- 1-(5-Isoquinolinesulfonyl)-2-Methylpiperazine inhibits the reaction [Acetaldehyde results in increased expression of FN1 mRNA] (PMID 7945571)
- 1-(5-Isoquinolinesulfonyl)-2-Methylpiperazine inhibits the reaction [Acetaldehyde results in increased expression of FOS mRNA] (PMID 7945571)
- 1-(5-Isoquinolinesulfonyl)-2-Methylpiperazine inhibits the reaction [Lead results in increased expression of FOS mRNA] (PMID 10693946)
- 1-(5-Isoquinolinesulfonyl)-2-Methylpiperazine inhibits the reaction [allyl alcohol results in increased secretion of GPT protein] (PMID 12755590)
- 1-(5-Isoquinolinesulfonyl)-2-Methylpiperazine inhibits the reaction [Acetaldehyde results in increased expression of JUN mRNA] (PMID 7945571)
- 1-(5-Isoquinolinesulfonyl)-2-Methylpiperazine inhibits the reaction [Heptachlor affects the localization of PRKCA protein] (PMID 14678745)
- 1-(5-Isoquinolinesulfonyl)-2-Methylpiperazine inhibits the reaction [Tetradecanoylphorbol Acetate affects the localization of PRKCA protein] (PMID 14678745)
- 1-(5-Isoquinolinesulfonyl)-2-Methylpiperazine inhibits the reaction [Heptachlor affects the localization of PRKCD protein] (PMID 14678745)
- 1-(5-Isoquinolinesulfonyl)-2-Methylpiperazine inhibits the reaction [Tetradecanoylphorbol Acetate affects the localization of PRKCD protein] (PMID 14678745)
- 1-(5-Isoquinolinesulfonyl)-2-Methylpiperazine inhibits the reaction [tert-Butylhydroperoxide affects the localization of TJP1 protein] (PMID 16716901)

Effects on cell and tissue processes:
- 1-(5-Isoquinolinesulfonyl)-2-Methylpiperazine inhibits the reaction [Dexamethasone results in increased apoptotic process], in Thymus Gland, Hematopoietic Stem Cells, Cells, Cultured (PMID 8048048)
- 1-(5-Isoquinolinesulfonyl)-2-Methylpiperazine inhibits the reaction [Dexamethasone results in increased cell death], in Muscle, Skeletal, Cells, Cultured (PMID 12953835)
- [Sphingosine co-treated with 1-(5-Isoquinolinesulfonyl)-2-Methylpiperazine] inhibits the reaction [Lithium inhibits the reaction [Pilocarpine results in decreased chemical synaptic transmission]], in Hippocampus (PMID 2175856)
- 1-(5-Isoquinolinesulfonyl)-2-Methylpiperazine results in increased protein kinase C deactivation (PMID 8549643)
